Pathway: L-threonine degradation via oxydo-reductase pathway
Organism: Xanthomonas campestris pv. campestris (strain 8004)

Class: Amino-acid degradation

Sub-pathway: glycine from L-threonine
Step 1 of 2: L-threonine 3-dehydrogenase, gene tdh (XC_3290), UniProt Q4URI9, EC 1.1.1.103
  L-threonine + NAD(+) = (2S)-2-amino-3-oxobutanoate + NADH + H(+) [RHEA:13161]
  Cofactors: Zn(2+)
  Location: Cytoplasm
  Evidence for the pathway: by sequence model
